# ModE regulon

Organism: Pseudomonas stutzeri A1501
Source: RegPrecise 3
Regulator type: Transcription factor
Regulation mode: repressor (activator)
Size: 4 genes in 1 operons
Method: comparative genomics reconstruction; positions are relative to the first gene's start codon

Regulated operons:
- modE-modA-modB-modC. Site: CGCTATATACAAAACGATATAGCG at -168 (score 6.5). Genes: modE (PST_1348): Molybdate-responsive transcriptional regulator ModE; modA (PST_1347): Molybdate ABC transporter, substrate-binding protein; modB (PST_1346): Molybdate ABC transporter, permease protein; modC (PST_1345): Molybdate ABC transporter, ATP-binding protein.

Biological process: Molybdenum homeostasis
Effector: Molybdate
Regulator family: ModE
Regulator locus tag: PST_1348
Regulog: ModE - Pseudomonadaceae
